MNXR132603: reaction in the MetaNetX namespace

Reaction: Enzyme-ligand complex (MNXM162296) = Ferredoxin-NADP(H) reductase (MNXM162836) + NADPH (MNXM738702)
Not balanced or not checked.

The same reaction in each source database:
- SABIO-RK 14075: NADPH + Ferredoxin-NADP(H) reductase = Enzyme-ligand complex
